A compound

## Properties
- Formula: C30H46O4
- Exact mass: 470.3396
- Mol weight: 470.68

## Classification
- Lipids > PR  Prenol lipids > PR01 Isoprenoids > PR0106 C30 isoprenoids (triterpenes) > PR010615 Oleanane triterpenoids
- Phytochemical compounds > Terpenoids > Triterpenoids (C30) > Ursanes

Name of this compound: Gypsogenin
KEGG compound C08950

## Cross-references
- CAS: 639-14-5
- PubChem: 11142
- LIPIDMAPS: LMPR0106150010
- KNApSAcK: C00003525
- NIKKAJI: J16.958G
